ZW10
Type: protein
Organism: Homo sapiens
Identifier: O43264
Protein name: Centromere/kinetochore protein zw10 homolog

Targets:
ZW10 is a component of NRZ complex (complex). PMID 25364732
ZW10 is a component of RZZ complex (complex). PMID 20462495
ZW10 up-regulates the activity of DCTN2 by relocalization; acting in RZZ complex. PMID 20462495